Organism: Homo sapiens
Source: CPAD, cancer

Members (75):
ANGPT2, ANGPTL2, ANO1, AQP5, ARF6, ARHGDIA, BEX2, BMI1, CASC2, CASP9, CBX7, CCR7, CD40, CDKN2B, CEP55, CKAP2, COPS5, CUEDC2, DACT2, EPHA4, FGF2, FKBP5, FOXP3, GATA2, GPNMB, IDH1, IGFBP2, IKBKE, IL13RA2, IL33, KPNB1, LGI1, LRG1, LRIG1, LRRC4, MET, MST1, NOS1AP, NOTCH1, NRP1, OLIG2, P2RX7, PDCD5, PER2, PIK3R1, PLXNB1, PPME1, PPP2R2C, PRDM1, PROM1
PRRT2, PRSS8, PTEN, PYGO2, RACK1, RASD1, RCAN1, RHOA, RICTOR, SALL4, SDC1, SEPTIN7, SIRT6, SPHK1, SPP1, SRPK1, STOML2, SUSD6, TGFA, TGFB1, TNFAIP8L2, TNFRSF12A, TPX2, TRIM24, TTBK2

Category: Glioma